A compound

## Properties
- Formula: C10H9NO2
- Exact mass: 175.0633
- Mol weight: 175.18

Name of this compound: NH2Mec
KEGG compound C01386
Also called: 7-Amino-4-methylcoumarin

## Cross-references
- CAS: 26093-31-2
- PubChem: 4580
- KNApSAcK: C00048593
- PDB-CCD: MCM[PDBj]
- NIKKAJI: J150.531I
